RHEA:55404: [phosphate](n) + UTP = [phosphate](n+1) + UDP

Left side:
- [phosphate](n): POLYMER:9859; formula HO(O3P)n, charge (-1)(-1)n; polymer of CHEBI:16838
- UTP [UTP(4−)]: CHEBI:46398; formula C9H11N2O15P3, charge -4; SMILES O=c1ccn([C@@H]2O[C@H](COP(=O)([O-])OP(=O)([O-])OP(=O)([O-])[O-])[C@@H](O)[C@H]2O)c(=O)[nH]1
Right side:
- [phosphate](n+1): POLYMER:14280; formula HO(O3P)n+1, charge (-1)(-1)n+1; polymer of CHEBI:16838
- UDP [UDP(3−)]: CHEBI:58223; formula C9H11N2O12P2, charge -3; SMILES O=c1ccn([C@@H]2O[C@H](COP(=O)([O-])OP(=O)([O-])[O-])[C@@H](O)[C@H]2O)c(=O)[nH]1
Status: approved, chemically balanced.

Enzymes curated in Swiss-Prot (3 proteins, 1 organisms):
- Ruegeria pomeroyi (strain ATCC 700808 / DSM 15171 / DSS-3) (Silicibacter pomeroyi): SPO1727, NDP-polyphosphate phosphotransferase 3 (Q5LSN8; experimental; PMID:24930102); ppk2, NDP-polyphosphate phosphotransferase 2 (Q5LU04; experimental; PMID:24930102); SPO0224, NDP-polyphosphate phosphotransferase 1 (Q5LX16; experimental; PMID:24930102)

Literature: PMID:24930102
